Deleted entry
EC 1.1.5.1
Class: Oxidoreductases > Acting on the CH-OH group of donors > With a quinone or similar compound as acceptor

Comment:
- Deleted entry: cellobiose dehydrogenase (quinone). Now known to be proteolytic product of EC 1.1.99.18, cellobiose dehydrogenase (acceptor)

History:
- EC 1.1.5.1 created 1983, deleted 2002
